Peroxisomal acyl-coenzyme A oxidase 1 (gene ACOX1, UniProt Q15067, HMDBP00146, locus 17q25.1); also called AOX, Palmitoyl-CoA oxidase, SCOX, Straight-chain acyl-CoA oxidase

Organism: Homo sapiens
EC: 1.3.3.6
Location: Peroxisome
General function: Involved in acyl-CoA dehydrogenase activity
Specific function: Catalyzes the desaturation of acyl-CoAs to 2-trans-enoyl-CoAs. Isoform 1 shows highest activity against medium-chain fatty acyl-CoAs and activity decreases with increasing chain length. Isoform 2 is active against a much broader range of substrates and shows activity towards very long-chain acyl-CoAs. Isoform 2 is twice as active as isoform 1 against 16-hydroxy-palmitoyl-CoA and is 25% more active against 1,16-hexadecanodioyl-CoA.
Domains: Acyl-CoA_dh_M (PF02770), ACOX (PF01756)

Reactions
Acyl-CoA+Oxygen = trans-2,3-dehydroacyl-CoA+Hydrogen peroxide (experimental data)
reaction R01175 (experimental data)
reaction R01279 (experimental data)
reaction R03777 (experimental data)
reaction R03857 (experimental data)
reaction R03990 (experimental data)
reaction R04751 (experimental data)
reaction R04754 (experimental data)
reaction R07888 (experimental data)
reaction R07892 (experimental data)
reaction R07896 (experimental data)
reaction R07934 (experimental data)
Tetracosapentaenoyl coenzyme A, n-6 + FAD = (2E,6Z,9Z,12Z,15Z,18Z)-Tetracosahexa-2,6,9,12,15,18-enoyl-CoA+FADH (experimental data; R07950)

Pathways
alpha-Linolenic acid metabolism (map00592); Biosynthesis of unsaturated fatty acids (map01040); fatty acid metabolism; peroxisomal fatty acid beta-oxidation; Peroxisome (map04146); PPAR signaling pathway (map03320)

Associated metabolites
OPC4-CoA; trans-2-Enoyl-OPC4-CoA; OPC6-CoA; trans-2-Enoyl-OPC6-CoA; OPC8-CoA; trans-2-Enoyl-OPC8-CoA; Crotonoyl-CoA; Butyryl-CoA; trans-2-Hexenoyl-CoA; Hexanoyl-CoA; (2E)-Octenoyl-CoA; Octanoyl-CoA; (2E)-Decenoyl-CoA; Decanoyl-CoA (n-C10:0CoA); (2E)-Dodecenoyl-CoA; Lauroyl-CoA; (2E)-Tetradecenoyl-CoA; Tetradecanoyl-CoA; (2E)-Hexadecenoyl-CoA; Palmityl-CoA; FAD; FADH; Oxygen; Hydrogen peroxide; Tetracosahexaenoyl CoA; Heptadecanoyl CoA; Stearoyl-CoA; Eicosanoyl-CoA; Acetyl-CoA; Propionyl-CoA; Pentanoyl-CoA; Heptanoyl-CoA; Nonanoyl-CoA; Undecanoyl-CoA; Tetracosanoyl-CoA; Glutaconyl-CoA; 3Z-dodecenoyl-CoA; Isobutyryl-CoA; 2-Methylhexanoyl-CoA; Isovaleryl-CoA; Pristanoyl-CoA; 2-Methylbutyryl-CoA; Acrylyl-CoA; trans-Octadec-2-enoyl-CoA; Tridecanoyl-CoA; Trans-2-all-cis-6,9,12,15,18,21-tetracosaheptaenoyl-CoA; Tetracosapentaenoyl coenzyme A, n-6; (2E,6Z,9Z,12Z,15Z,18Z)-Tetracosahexa-2,6,9,12,15,18-enoyl-CoA

Gene Ontology
Biological process: positive regulation of cholesterol homeostasis; lipid homeostasis; very long-chain fatty acid metabolic process; spermatogenesis; alpha-linolenic acid metabolic process; fatty acid beta-oxidation using acyl-CoA oxidase; peroxisome fission; fatty acid oxidation; generation of precursor metabolites and energy; prostaglandin metabolic process
Cellular component: peroxisomal membrane; mitochondrion; peroxisomal matrix
Component: microbody; peroxisome; organelle; membrane-bounded organelle; intracellular membrane-bounded organelle
Function: catalytic activity; nucleoside binding; purine nucleoside binding; adenyl nucleotide binding; oxidoreductase activity; fad or fadh2 binding; binding; oxidoreductase activity, acting on the ch-ch group of donors; acyl-coa dehydrogenase activity; acyl-coa oxidase activity; oxidoreductase activity, acting on the ch-ch group of donors, oxygen as acceptor
Molecular function: FAD binding; acyl-CoA oxidase activity; palmitoyl-CoA oxidase activity; flavin adenine dinucleotide binding; acyl-CoA dehydrogenase activity
Process: cellular metabolic process; metabolic process; organic acid metabolic process; oxoacid metabolic process; carboxylic acid metabolic process; monocarboxylic acid metabolic process; fatty acid metabolic process; oxidation reduction; fatty acid catabolic process; fatty acid beta-oxidation

References
PMID 15489334, PMID 19608861, PMID 18669648, PMID 17081983, PMID 17974005, PMID 8159712, PMID 7876265, PMID 8040306, PMID 8117268, PMID 11815777